Reaction: (9Z,12Z)-octadecadienoate (MNXM1108069) + ATP (MNXM3) + CoA (MNXM727276) = diphosphate (MNXM11) + Octadecynoyl CoA n C182CoA (MNXM1768) + AMP (MNXM728294)
Not balanced or not checked.

The same reaction in each source database:
- BiGG: AMP C10H12N5O7P + Diphosphate + Octadecynoyl CoA  n C182CoA  C39H62N7O17P3S = ATP C10H12N5O13P3 + Coenzyme A + Octadecadienoate  n C182  C18H31O2

Names: Fatty acid CoA ligase octadecynoate

Source identifiers: BiGG FACOAL182
MetaNetX MNXR99174
